L-isoleucine biosynthesis in Jannaschia sp. (strain CCS1)

Class: Amino-acid biosynthesis

Sub-pathway: L-isoleucine from 2-oxobutanoate
Step 2 of 4: Ketol-acid reductoisomerase (NADP(+)), gene ilvC (Jann_1238), UniProt Q28T07, EC 1.1.1.86
  (2R)-2,3-dihydroxy-3-methylbutanoate + NADP(+) = (2S)-2-acetolactate + NADPH + H(+) [RHEA:22068]
  (2R,3R)-2,3-dihydroxy-3-methylpentanoate + NADP(+) = (S)-2-ethyl-2-hydroxy-3-oxobutanoate + NADPH + H(+) [RHEA:13493]
  Cofactors: Mg(2+)
  Function: Involved in the biosynthesis of branched-chain amino acids (BCAA). Catalyzes an alkyl-migration followed by a ketol-acid reduction of (S)-2-acetolactate (S2AL) to yield (R)-2,3-dihydroxy-isovalerate. In the isomerase reaction, S2AL is rearranged via a Mg-dependent methyl migration to produce 3-hydroxy-3-methyl-2-ketobutyrate (HMKB). In the reductase reaction, this 2-ketoacid undergoes a metal-dependent reduction by NADPH to yield (R)-2,3-dihydroxy-isovalerate.
  Evidence for the pathway: by sequence model
